A compound

Properties:
* Formula: C36H37O17
* Exact mass: 741.2031
* Mol weight: 741.67

Reactions:
* Pelargonin + p-Coumaroyl-CoA <=> this compound + CoA (R07880, EC 2.3.1.153)

Pathways:
* Anthocyanin biosynthesis (map00942)

Classification:
* Lipids > PK  Polyketides > PK12 Flavonoids > PK1201 Anthocyanidins
* Phytochemical compounds > Flavonoids > Flavonoids > Anthocyanidins and anthocyanins
* Glycosides > O-glycosides > Anthocyanin glycosides > Glycosylated pelargonidin

The compound described above: Pelargonidin 3-O-beta-D-glucoside 5-O-(6-coumaroyl-beta-D-glucoside)
KEGG compound C16349

Cross-references:
* PubChem: 47205657
* ChEBI: 80466
* J-GLOBAL: J2.802.292A
